Ras-specific guanine nucleotide-releasing factor 1 (gene RASGRF1, UniProt Q13972, HMDBP08546, locus 15q24.2); also called GNRP, Guanine nucleotide-releasing protein, Ras-GRF1, Ras-specific nucleotide exchange factor CDC25

Organism: Homo sapiens
General function: Involved in Rho guanyl-nucleotide exchange factor activity
Specific function: Promotes the exchange of Ras-bound GDP by GTP
Domains: PH (PF00169), RasGEF (PF00617), RasGEF_N (PF00618), RhoGEF (PF00621)

Associated metabolites:
Guanosine triphosphate

Gene Ontology:
Component: cell part; intracellular
Function: enzyme regulator activity; rho guanyl-nucleotide exchange factor activity; ras guanyl-nucleotide exchange factor activity; small gtpase regulator activity; guanyl-nucleotide exchange factor activity; gtpase regulator activity; nucleoside-triphosphatase regulator activity
Process: intracellular signal transduction; regulation of rho protein signal transduction; regulation of ras protein signal transduction; biological regulation; regulation of small gtpase mediated signal transduction; regulation of signal transduction; regulation of cell communication; small gtpase mediated signal transduction; regulation of biological process; regulation of cellular process; signal transduction; signaling pathway; signaling; intracellular signaling pathway

References:
PMID 10373510, PMID 7828890, PMID 7684828, PMID 1379731